Reaction: beta-D-glucose (MNXM1364060) = Cellulose (MNXM94643) + H2O (WATER)
Not balanced or not checked.

The same reaction in each source database:
- ModelSEED: H2O + Cellulose = beta-D-Glucose

Names: R06077; 1,4-beta-D-Glucan glucohydrolase; rxn736_v; rxn736_p; beta-glucosidase
EC numbers: 3.2.1.21 (beta-glucosidase)
Source identifiers: ModelSEED rxn15575, ModelSEED rxn33185, ModelSEED rxn33188
MetaNetX MNXR173460
